L-lysine biosynthesis via DAP pathway in Mycobacterium ulcerans (strain Agy99)

Class: Amino-acid biosynthesis

Sub-pathway: (S)-tetrahydrodipicolinate from L-aspartate
Step 4 of 4: 4-hydroxy-tetrahydrodipicolinate reductase, gene dapB (MUL_2164), UniProt A0PQF8, EC 1.17.1.8
  (S)-2,3,4,5-tetrahydrodipicolinate + NAD(+) + H2O = (2S,4S)-4-hydroxy-2,3,4,5-tetrahydrodipicolinate + NADH + H(+) [RHEA:35323]
  (S)-2,3,4,5-tetrahydrodipicolinate + NADP(+) + H2O = (2S,4S)-4-hydroxy-2,3,4,5-tetrahydrodipicolinate + NADPH + H(+) [RHEA:35331]
  Location: Cytoplasm
  Evidence for the pathway: by sequence model

Sub-pathway: DL-2,6-diaminopimelate from LL-2,6-diaminopimelate
Step 1 of 1: Diaminopimelate epimerase, gene dapF (MUL_3369), UniProt A0PT80, EC 5.1.1.7
  (2S,6S)-2,6-diaminopimelate = meso-2,6-diaminopimelate [RHEA:15393]
  Location: Cytoplasm
  Function: Catalyzes the stereoinversion of LL-2,6-diaminopimelate (L,L-DAP) to meso-diaminopimelate (meso-DAP), a precursor of L-lysine and an essential component of the bacterial peptidoglycan.
  Evidence for the pathway: by sequence model
